Pyridoxal 5'-phosphate biosynthesis in Methanoculleus marisnigri (strain ATCC 35101 / DSM 1498 / JR1)

Class: Cofactor biosynthesis

Member: Pyridoxal 5'-phosphate synthase subunit PdxT, gene pdxT (Memar_0010), UniProt A3CRE5, EC 4.3.3.6, 3.5.1.2
  aldehydo-D-ribose 5-phosphate + D-glyceraldehyde 3-phosphate + L-glutamine = pyridoxal 5'-phosphate + L-glutamate + phosphate + 3 H2O + H(+) [RHEA:31507]
  L-glutamine + H2O = L-glutamate + NH4(+) [RHEA:15889]
  Function: Catalyzes the hydrolysis of glutamine to glutamate and ammonia as part of the biosynthesis of pyridoxal 5'-phosphate. The resulting ammonia molecule is channeled to the active site of PdxS.
  Evidence for the pathway: by sequence model
